AMP biosynthesis via salvage pathway in Salinibacter ruber (strain DSM 13855 / M31)

Class: Purine metabolism

Sub-pathway: AMP from ADP
Step 1 of 1: Adenylate kinase, gene adk (SRU_1875), UniProt Q2S1E4, EC 2.7.4.3
  AMP + ATP = 2 ADP [RHEA:12973]
  Location: Cytoplasm
  Evidence for the pathway: by sequence model
